# PTPN7
Type: protein
Organism: Homo sapiens
Identifier: P35236
Protein name: Tyrosine-protein phosphatase non-receptor type 7

Curated causal relations that act on it:
1. ERK1/2 (protein family: MAPK3, MAPK1) up-regulates the activity of PTPN7 by phosphorylation.
  Evidence (PMID 16226275; in vitro; inferred from 70% family members): First, Erk phosphorylates HePTP at residues Thr45 and Ser72. Second, HePTP dephosphorylates Erk at PTyr185. 
2. Gbeta (protein family: GNB5, GNB3, GNB1, GNB2, GNB4) up-regulates the activity of PTPN7 by phosphorylation.
  Evidence (PMID 16226275; in vitro; inferred from 70% family members): First, Erk phosphorylates HePTP at residues Thr45 and Ser72. Second, HePTP dephosphorylates Erk at PTyr185. 
3. MAPK1 (Mitogen-activated protein kinase 1) up-regulates the activity of PTPN7 by phosphorylation at Ser93 (ALQRQPPsPKQLEEE), Thr66 (EPICSVNtPREVTLH).
  Evidence (PMID 16226275; in vitro): First, Erk phosphorylates HePTP at residues Thr45 and Ser72. Second, HePTP dephosphorylates Erk at PTyr185. 
4. MAPK3 (Mitogen-activated protein kinase 3) up-regulates the activity of PTPN7 by phosphorylation at Ser93 (ALQRQPPsPKQLEEE), Thr66 (EPICSVNtPREVTLH).
  Evidence (PMID 16226275; in vitro): First, Erk phosphorylates HePTP at residues Thr45 and Ser72. Second, HePTP dephosphorylates Erk at PTyr185. 
5. PRKCD (Protein kinase C delta type) up-regulates the activity of PTPN7 by phosphorylation at Ser246 (QYQEERRsVKHILFS).
  Evidence (PMID 16479000; in vitro): HePTP is phosphorylated by PKC isozymes at Ser-225 in vitro. While all isozymes phosphorylated Ser-225 predominantly and Ser-113 to a lesser extent (Fig. (Fig.5),5), they differed strikingly in how much 32P they incorporated into HePTP during the 30-min assay. PKC θ was the most efficient, while PKC ζ and PKC μ were clearly less potent; PKC δ, ɛ, and η were quite inefficient.
6. PRKCE (Protein kinase C epsilon type) up-regulates the activity of PTPN7 by phosphorylation at Ser246 (QYQEERRsVKHILFS).
  Evidence (PMID 16479000; in vitro): HePTP is phosphorylated by PKC isozymes at Ser-225 in vitro. While all isozymes phosphorylated Ser-225 predominantly and Ser-113 to a lesser extent (Fig. (Fig.5),5), they differed strikingly in how much 32P they incorporated into HePTP during the 30-min assay. PKC θ was the most efficient, while PKC ζ and PKC μ were clearly less potent; PKC δ, ɛ, and η were quite inefficient.
7. PRKCH (Protein kinase C eta type) up-regulates the activity of PTPN7 by phosphorylation at Ser246 (QYQEERRsVKHILFS).
  Evidence (PMID 16479000; in vitro): HePTP is phosphorylated by PKC isozymes at Ser-225 in vitro. While all isozymes phosphorylated Ser-225 predominantly and Ser-113 to a lesser extent (Fig. (Fig.5),5), they differed strikingly in how much 32P they incorporated into HePTP during the 30-min assay. PKC θ was the most efficient, while PKC ζ and PKC μ were clearly less potent; PKC δ, ɛ, and η were quite inefficient.
8. PRKCQ (Protein kinase C theta type) up-regulates the activity of PTPN7 by phosphorylation at Ser246 (QYQEERRsVKHILFS).
  Evidence (PMID 16479000; Homo sapiens, T-lymphocyte): PKC θ is required for HePTP translocation to the immune synapse. PKC θ phosphorylates HePTP at S225 in primary T cells.
9. PRKCZ (Protein kinase C zeta type) up-regulates the activity of PTPN7 by phosphorylation at Ser246 (QYQEERRsVKHILFS).
  Evidence (PMID 16479000; in vitro): HePTP is phosphorylated by PKC isozymes at Ser-225 in vitro. While all isozymes phosphorylated Ser-225 predominantly and Ser-113 to a lesser extent (Fig. (Fig.5),5), they differed strikingly in how much 32P they incorporated into HePTP during the 30-min assay. PKC θ was the most efficient, while PKC ζ and PKC μ were clearly less potent; PKC δ, ɛ, and η were quite inefficient.
10. PRKD1 (Serine/threonine-protein kinase D1) up-regulates the activity of PTPN7 by phosphorylation at Ser246 (QYQEERRsVKHILFS).
  Evidence (PMID 16479000; in vitro): HePTP is phosphorylated by PKC isozymes at Ser-225 in vitro. While all isozymes phosphorylated Ser-225 predominantly and Ser-113 to a lesser extent (Fig. (Fig.5),5), they differed strikingly in how much 32P they incorporated into HePTP during the 30-min assay. PKC θ was the most efficient, while PKC ζ and PKC μ were clearly less potent; PKC δ, ɛ, and η were quite inefficient.
11. CD40LG (CD40 ligand) down-regulates PTPN7 (indirect).
  Evidence (PMID 19047375; Homo sapiens, B-lymphocyte): Coimmunoprecipitation and western blot analysis showed that heptp was phosphorylated in a pka-dependent manner, which inactivated heptp and allowed for increased free p38 mapk to be phosphorylated by the mapk cascade that was activated by cd40l
12. MAPK14 (Mitogen-activated protein kinase 14) down-regulates the activity of PTPN7 by phosphorylation at Thr66 (EPICSVNtPREVTLH), Ser93 (ALQRQPPsPKQLEEE).
  Evidence (PMID 10206983; in vitro): The noncatalytic N terminus of HePTP binds Erk and p38 and is phosphorylated at Ser-72 and Thr-45 by these kinases. the N terminus of HePTP binds Erk and p38 but may release them upon phosphorylation.it is clear that phosphorylation of HePTP at Thr-45 and/or Ser-72 is not required for inhibition of MAP kinase. Rather, it seems that phosphorylation has the opposite effect, namely to lessen the inhibitory effect of HePTP.
13. PRKACA (cAMP-dependent protein kinase catalytic subunit alpha) down-regulates PTPN7 by phosphorylation at Ser44 (RLQERRGsNVALMLD).
  Evidence (PMID 19047375; Homo sapiens): B2 adrenergic receptor stimulation induces the pka dependent phosphorylation of heptp and releases bound p38 mapk
  Evidence (PMID 10559944; Homo sapiens): Here we show that cyclic-amp-dependent protein kinase (pka) phosphorylates serine residue 23 in the kim of heptp in vitro and in intact cells. This modification reduces binding of map kinases to the kim, an effect that is prevented by mutation of serine 23 to alanine.